A drug

## Properties
Formula: C20H22N8O3
Exact mass: 425.2003
Mol weight: 422.44

## Efficacy
Anti-inflammatory, Tyrosine kinase 2 inhibitor

## Diseases
Plaque psoriasis

## Targets
TYK2

## Pathways of the targets
Necroptosis (hsa04217)
Osteoclast differentiation (hsa04380)
NOD-like receptor signaling pathway (hsa04621)
JAK-STAT signaling pathway (hsa04630)
Th1 and Th2 cell differentiation (hsa04658)
Th17 cell differentiation (hsa04659)

## Metabolism
Enzyme: CYP1A2; CYP2B6, CYP2D6, CES2, UGT1A9

## Class
Metabolizing enzyme substrate
DG01892  CYP1A2 substrate
DG02919  CYP2B6 substrate
DG01644  CYP2D6 substrate
DG02970  CES substrate
DG03192  CES2 substrate
DG02924  UGT substrate
DG03188  UGT1A9 substrate

This drug is Deucravacitinib (JAN/USAN).
KEGG drug D11817
Also called: Sotyktu (TN)

## Classification
Anatomical Therapeutic Chemical (ATC) classification > L ANTINEOPLASTIC AND IMMUNOMODULATING AGENTS > L04 IMMUNOSUPPRESSANTS > L04A IMMUNOSUPPRESSANTS > L04AF Janus-associated kinase (JAK) inhibitors > L04AF07 Deucravacitinib
USP drug classification > Immunological Agents > Immunological Agents, Other > Tyrosine Kinase 2 Inhibitor > Deucravacitinib
Therapeutic category of drugs in Japan > 3  Agents affecting metabolism > 39  Other agents affecting metabolism > 399  Miscellaneous > 3999  Others
Drug groups > Metabolizing enzyme substrate > DG01892  CYP1A2 substrate
Drug groups > Metabolizing enzyme substrate > DG02919  CYP2B6 substrate
Drug groups > Metabolizing enzyme substrate > DG01644  CYP2D6 substrate
Drug groups > Metabolizing enzyme substrate > DG02970  CES substrate > DG03192  CES2 substrate
Drug groups > Metabolizing enzyme substrate > DG02924  UGT substrate > DG03188  UGT1A9 substrate
Target-based classification of drugs > Protein kinases > Non-receptor tyrosine kinases > JAK family > TYK2
New drug approvals in the USA [br08319.html] > New molecular entities and new therapeutic biological products
New drug approvals in Europe [br08329.html] > European public assessment reports (EPAR) authorised medicine
New drug approvals in Japan [br08318.html] > Drugs with new active ingredients
New drug approvals in the USA, Europe and Japan [br08328.html] > Approval dates by FDA, EMA and PMDA
Drug metabolizing enzymes and transporters [br08309.html] > Drug metabolizing enzymes

## Comment
Treatment of inflammatory conditions
Therapeutic category: 3999
ATC code: L04AF07
Product: D11817<JP/US>

## Cross-references
CAS: 1609392-27-9
PubChem: 405226682
